Pathway: peptidoglycan biosynthesis
Organism: Listeria monocytogenes serovar 1/2a (strain ATCC BAA-679 / EGD-e)

Class: Cell wall biogenesis

Member: D-alanine--D-alanine ligase, gene ddl (lmo0855), UniProt Q8Y8P1, EC 6.3.2.4
  2 D-alanine + ATP = D-alanyl-D-alanine + ADP + phosphate + H(+) [RHEA:11224]
  Cofactors: Mg(2+), Mn(2+)
  Location: Cytoplasm
  Evidence for the pathway: by sequence model
Member: Phospho-N-acetylmuramoyl-pentapeptide-transferase, gene mraY (lmo2037), UniProt Q8Y5M0, EC 2.7.8.13
  UDP-N-acetyl-alpha-D-muramoyl-L-alanyl-gamma-D-glutamyl-meso-2,6-diaminopimeloyl-D-alanyl-D-alanine + di-trans,octa-cis-undecaprenyl phosphate = di-trans,octa-cis-undecaprenyl diphospho-N-acetyl-alpha-D-muramoyl-L-alanyl-D-glutamyl-meso-2,6-diaminopimeloyl-D-alanyl-D-alanine + UMP [RHEA:28386]
  Cofactors: Mg(2+)
  Location: Cell membrane; Multi-pass membrane protein
  Function: Catalyzes the initial step of the lipid cycle reactions in the biosynthesis of the cell wall peptidoglycan: transfers peptidoglycan precursor phospho-MurNAc-pentapeptide from UDP-MurNAc-pentapeptide onto the lipid carrier undecaprenyl phosphate, yielding undecaprenyl-pyrophosphoryl-MurNAc-pentapeptide, known as lipid I.
  Evidence for the pathway: by sequence model
Member: UDP-N-acetylglucosamine 1-carboxyvinyltransferase 1, gene murA1 (lmo2526), UniProt Q8Y4C4, EC 2.5.1.7
  phosphoenolpyruvate + UDP-N-acetyl-alpha-D-glucosamine = UDP-N-acetyl-3-O-(1-carboxyvinyl)-alpha-D-glucosamine + phosphate [RHEA:18681]
  Location: Cytoplasm
  Evidence for the pathway: by sequence model
Member: UDP-N-acetylglucosamine 1-carboxyvinyltransferase 2, gene murA2 (lmo2552), UniProt Q8Y4A2, EC 2.5.1.7
  phosphoenolpyruvate + UDP-N-acetyl-alpha-D-glucosamine = UDP-N-acetyl-3-O-(1-carboxyvinyl)-alpha-D-glucosamine + phosphate [RHEA:18681]
  Location: Cytoplasm
  Evidence for the pathway: by sequence model
Member: UDP-N-acetylenolpyruvoylglucosamine reductase, gene murB (lmo1420), UniProt Q8Y776, EC 1.3.1.98
  UDP-N-acetyl-alpha-D-muramate + NADP(+) = UDP-N-acetyl-3-O-(1-carboxyvinyl)-alpha-D-glucosamine + NADPH + H(+) [RHEA:12248]
  Cofactors: FAD
  Location: Cytoplasm
  Evidence for the pathway: by sequence model
Member: UDP-N-acetylmuramate--L-alanine ligase, gene murC (lmo1605), UniProt Q8Y6S8, EC 6.3.2.8
  UDP-N-acetyl-alpha-D-muramate + L-alanine + ATP = UDP-N-acetyl-alpha-D-muramoyl-L-alanine + ADP + phosphate + H(+) [RHEA:23372]
  Location: Cytoplasm
  Evidence for the pathway: by sequence model
Member: UDP-N-acetylmuramoylalanine--D-glutamate ligase, gene murD (lmo2036), UniProt Q8Y5M1, EC 6.3.2.9
  UDP-N-acetyl-alpha-D-muramoyl-L-alanine + D-glutamate + ATP = UDP-N-acetyl-alpha-D-muramoyl-L-alanyl-D-glutamate + ADP + phosphate + H(+) [RHEA:16429]
  Location: Cytoplasm
  Function: Cell wall formation. Catalyzes the addition of glutamate to the nucleotide precursor UDP-N-acetylmuramoyl-L-alanine (UMA).
  Evidence for the pathway: by sequence model
Member: UDP-N-acetylmuramoyl-L-alanyl-D-glutamate--2,6-diaminopimelate ligase, gene murE (lmo2038), UniProt Q8Y5L9, EC 6.3.2.13
  UDP-N-acetyl-alpha-D-muramoyl-L-alanyl-D-glutamate + meso-2,6-diaminopimelate + ATP = UDP-N-acetyl-alpha-D-muramoyl-L-alanyl-gamma-D-glutamyl-meso-2,6-diaminopimelate + ADP + phosphate + H(+) [RHEA:23676]
  Cofactors: Mg(2+)
  Location: Cytoplasm
  Evidence for the pathway: by sequence model
Member: UDP-N-acetylglucosamine--N-acetylmuramyl-(pentapeptide) pyrophosphoryl-undecaprenol N-acetylglucosamine transferase, gene murG (lmo2035), UniProt Q8Y5M2, EC 2.4.1.227
  di-trans,octa-cis-undecaprenyl diphospho-N-acetyl-alpha-D-muramoyl-L-alanyl-D-glutamyl-meso-2,6-diaminopimeloyl-D-alanyl-D-alanine + UDP-N-acetyl-alpha-D-glucosamine = di-trans,octa-cis-undecaprenyl diphospho-[N-acetyl-alpha-D-glucosaminyl-(1->4)]-N-acetyl-alpha-D-muramoyl-L-alanyl-D-glutamyl-meso-2,6-diaminopimeloyl-D-alanyl-D-alanine + UDP + H(+) [RHEA:31227]
  Location: Cell membrane; Peripheral membrane protein; Cytoplasmic side
  Evidence for the pathway: by sequence model
Member: Glutamate racemase, gene murI (lmo1237), UniProt Q8Y7N7, EC 5.1.1.3
  L-glutamate = D-glutamate [RHEA:12813]
  Evidence for the pathway: by sequence model
